Ligand: EXO
Organism: Arabidopsis thaliana
Protein name: Protein EXORDIUM

Receptors in cell-cell communication lists:
1. CPK28 (Calcium-dependent protein kinase 28): listed by PlantPhoneDB; from STRING
2. RGS1 (Regulator of G protein signaling 1): listed by PlantPhoneDB; from BIOGRID